Text mining of the figure suggests these Homo sapiens genes: TNFSF11, TNFRSF11A, NFKB1, RELA, RELB, REL, NFKB2, FANCB, ADCY1, ADCY2, ADCY3, ADCY4, ADCY5, ADCY6, ADCY7, ADCY8, ADCY9, ADCY10, CXCL10, CXCL11, CXCL12, CXCL13, CXCL14, CXCL9, PF4, CXCL1, CXCL2, CXCL3, CXCL5, CXCL6, CXCL8, PPBP, SCN11A, AGL, SHC1, SLC25A4, SLC25A6, DEPP1, ALDOC, TRIM13, PEG10, THM, THMA, SPATA20, AKAP12, GNAO1, GNAI1, GNAI2, GNAI3, GNAT1, GNAT2, GNAT3, GNAZ, GNAS, GNAL, GNAQ, GNA11, GNA14, GNA15, GNA12, GNA13, SOX17, SGSM3, TSPAN15, TRIM16, TRAT1, CSN2

Caption: Top HHcy-altered pathway network (Cytoscape). Genes in the top 9 Hcy-altered pathways (FDR<0.05) identified by GSEA () were further filtered (P < 0.05) and visualized using ClueGo v2.5.4 and CluePedia v1.5.4 applications in Cytoscape v3.7.1. to develop the pathway networks. A. Top 4 HHcy-activated pathways and network (from HHcy-induced genes, FDR<0.05). B. Top 5 HHcy-suppressed pathways and network (from HHcy-reduced genes, FDR<0.05). C. Network of HHcy-altered pathways (from HHcy-altered SDE mRNAs, P < 0.05, FC ≥ 1.50). Representative pathways were also found in the top list. Spheres depict pathways in red for suppressed and blue for activated pathways. Small dots with red labeling are representative genes. The color of the dots indicating reduced (red) and induced (blue) genes. Sphere size proportionally reflects strength of association to the pathway with SDE genes. Thicker network edges represent stronger associations. Pathways are denoted by the colored coded pie. Circled clusters represent matched pathways from A&B to C indicated by color. The names and the statistical details for HHcy-changed and the HHcy-altered SDE mRNA are listed in Abbreviations: FDR, false discovery rate; HHcy, hyperhomocysteinemia; mRNA, messenger RNA; SDE, significantly differentially expressed. (For interpretation of the references to color in this figure legend, the reader is referred to the Web version of this article.)
Paper: Molecular processes mediating hyperhomocysteinemia-induced metabolic reprogramming, redox regulation and growth inhibition in endothelial cells. Michael Jan, et al. Redox Biol. 2021 Sep;45:102018. PMC8282538, F5a
Pathway figure: Molecular processes mediating hyperhomocysteinemia-induced metabolic reprogramming, redox regulation and growth inhibition in endothelial cells
